AFF1
Organism: Homo sapiens
Identifier: P51825
Protein name: AF4/FMR2 family member 1

Regulation collected from pathway and interaction resources:
FOXP3 (Forkhead box protein P3) regulates transcription of AFF1 [HTRIdb; PMID 20554955]
hsa-miR-221 targets the mRNA of AFF1 [miRTarBase; PMID 19749093]
Binding partners, no direction known: CCNT1 [HINT, Lit-BM-17; PMID 19956800, 20153263, 21030982, 24367103]; MLLT1 [HINT, HPRD, Lit-BM-17; PMID 15856011, 19956800, 20153263, 33961781, 20431927, 21030982, 24367103, 25921070]; MLLT3 [DIP, HINT, HPRD, IntAct; PMID 23260655, 14603337, 21729782]; SIAH1 [HPRD, Lit-BM-17; PMID 15221006]; SIAH2 [HPRD, Lit-BM-17; PMID 15221006]; SMAD9 [HPRD, SPIKE; PMID 15231748]

Intercellular roles and location: intracellular